Automatic matches of the figure's words to Homo sapiens gene names (unchecked): CYP27A1, HSD3B7, BAS, CDA

Caption: Synthesis and metabolism of common bile acids in human. Two major biosynthetic pathways of bile acids are shown. The classic pathway accounts for over 90% of total bile acids in human. Cholesterol is converted to 7α-hydroxycholesterol by rate-limiting enzyme CYP7A1. Then 7α-hydroxycholesterol is converted to 7a-hydroxy-4-cholesten-3-one (C4) by HSD3B7. Under CYP8B1 and CYP27A1, C4 is converted to CA, and without CYP8B1, C4 is eventually converted to CDCA. In the alternative pathway, cholesterol is first converted to 27-hydroxycholesterol by CYP27A1, and then converted to 3β, 7α-dihydroxy-5-cholestenoic acid by CYP7B1. 3β, 7α-dihydroxy-5-cholestenoic acid is eventually converted to CDCA through a series of reactions. In intestine, CA and CDCA are converted to DCA and LCA through microbiota. About 95% of bile acids are reabsorbed in the intestine and transported back to the liver. This is called the enterohepatic circulation of bile acids. About 5% of the BAs pool is excreted with feces in a day
Paper: Detection technologies and metabolic profiling of bile acids: a comprehensive review. Yanan Liu, et al. Lipids Health Dis. 2018;17:121. PMC5966875, F1
Pathway figure: Synthesis and metabolism of common bile acids in human
